Organism: Mus musculus
Source: MitoCarta3.0 (Rath et al. 2021, PMID:33174596)

Members (1):
- Oxa1l (oxidase assembly 1-like): (inner membrane)

Mitochondrial pathway: OXA
Parent terms: is a Protein import and sorting
